Class: protein

Ligands:
Approved drug: venetoclax (antagonist; pKi 6.6; human; PMID 23291630)
ABT-737 (antagonist, non-selective; pKi 9.0; human; PMID 17256834)

Target: Bcl-2-like 2
Family: B-cell lymphoma 2 (Bcl-2) protein family
Genes: human BCL2L2; mouse Bcl2l2; rat Bcl2l2